Regulon: PdxR3 regulon
Organism: Streptomyces griseus subsp. griseus NBRC 13350
Source: RegPrecise 3
Regulator type: Transcription factor
Size: 6 genes in 4 operons
Method: comparative genomics reconstruction; positions are relative to the first gene's start codon
Biological process: Pyridoxine/pyridoxal homeostasis
Regulator family: GntR/MocR
Regulator locus tag: SGR_6115, SGR_4328
Regulog: PdxR3 - Streptomycetaceae

Regulated operons:
- COG2364-COG0584-COG2270. Site: AGTCCACCTTCCTCGAATTGGCCA at -95 (score 5). Genes: COG2364 (SGR_6114): Predicted membrane protein; COG0584 (SGR_6113): Glycerophosphoryl diester phosphodiesterase (EC 3.1.4.46); COG2270 (SGR_6112): Permeases of the major facilitator superfamily.
- COG2364. Site: GGACCAGCGTAGCCAATCTGGCTA at -129 (score 3.8). Genes: COG2364 (SGR_4327): Predicted membrane protein.
- pdxR3. Site: TGGCCAATTCGAGGAAGGTGGACT at -31 (score 5). Genes: pdxR3 (SGR_6115): Transcriptional regulator, GntR/MocR family.
- pdxR3. Site: TAGCCAGATTGGCTACGCTGGTCC at -25 (score 3.8). Genes: pdxR3 (SGR_4328): Transcriptional regulator, GntR/MocR family.
